A lipid-related gene of Caenorhabditis elegans (LIPID MAPS Proteome Database).

GO function: alpha-(1->6)-fucosyltransferase activity (IDA); glycoprotein 6-alpha-L-fucosyltransferase activity (IEA)
GO process: fucosylation (IDA); protein N-linked glycosylation (IDA); protein glycosylation in Golgi (IEA)
GO component: Golgi cisterna membrane (IEA); integral component of membrane (IEA)
Domains: Alpha1_6FUT_euk; GT23_dom; SH3_domain

Together, these records describe fut-8, Protein FUT-8 (Caenorhabditis elegans).